ModelSEED biochemistry: EC 1.14.99 (part 3 of 3)

324 reactions.

17-hydroxyprogesterone 21-hydroxylase (rxn26985): NADPH + O2 + H+ + 17alpha-Hydroxyprogesterone => H2O + NADP + Cortodoxone. EC 1.14.99.10; MetaCyc RXN66-356
progesterone 21-hydroxylase (rxn26987): NADPH + O2 + H+ + Progesterone => H2O + NADP + DOC. EC 1.14.99.10; MetaCyc RXN66-358
steroid 21-monooxygenase (rxn27216): O2 + Donor-H2 + Steroids <=> H2O + 21-Hydroxysteroids + Acceptor. EC 1.14.99.10; MetaCyc STEROID-21-MONOOXYGENASE-RXN; also called 21-hydroxylase; steroid 21-hydroxylase; steroid,hydrogen-donor:oxygen oxidoreductase (21-hydroxylating); not balanced as written (CPDFORMERROR)
Estradiol-17beta,hydrogen-donor:oxygen oxidoreductase (6beta-hydroxylating) (rxn06310): O2 + Estradiol + AH2 <=> H2O + 6beta-Hydroxyestradiol-17beta + A. EC 1.14.99.11; KEGG R03086; also called (6beta-hydroxylating); Estradiol-17beta,hydrogen-donor:oxygen oxidoreductase; not balanced as written (MI:H:2/N:1/R:1)
estradiol 6beta-monooxygenase (rxn19679): O2 + Estradiol + Donor-H2 <=> H2O + 6beta-Hydroxyestradiol-17beta + Acceptor. EC 1.14.99.11; MetaCyc ESTRADIOL-6-BETA-MONOOXYGENASE-RXN; also called estradiol 6beta-hydroxylase; estradiol-17beta,hydrogen-donor:oxygen oxidoreductase (6beta-hydroxylating); not balanced as written (CPDFORMERROR)
Androst-4-ene-3,17-dione,hydrogen-donor:oxygen oxidoreductase (13-hydroxylating, lactonizing) (rxn06052): O2 + Androstenedione + AH2 <=> H2O + Testololactone + A. EC 1.14.99.12; KEGG R01833; also called (13-hydroxylating, lactonizing); Androst-4-ene-3,17-dione,hydrogen-donor:oxygen oxidoreductase; not balanced as written (MI:H:2/N:1/R:1)
androstene-3,17-dione hydroxylase (rxn17129): O2 + Androstenedione + Donor-H2 <=> H2O + Testololactone + Acceptor. EC 1.14.99.12; MetaCyc 1.14.99.12-RXN; also called 4-androstene-3,17-dione monooxygenase; androst-4-ene-3,17-dione 17-oxidoreductase; androst-4-ene-3,17-dione hydroxylase; androst-4-ene-3,17-dione monooxygenase; not balanced as written (CPDFORMERROR)
Progesterone,hydrogen-donor:oxygen oxidoreductase (11alpha-hydroxylating) (rxn06131): O2 + Progesterone + AH2 <=> H2O + 11alpha-Hydroxyprogesterone + A. EC 1.14.99.14; KEGG R02214; also called (11alpha-hydroxylating); Progesterone,hydrogen-donor:oxygen oxidoreductase; not balanced as written (MI:H:2/N:1/R:1)
progesterone 11alpha-monooxygenase (rxn20614): O2 + Progesterone + Donor-H2 <=> H2O + 11alpha-Hydroxyprogesterone + Acceptor. EC 1.14.99.14; MetaCyc PROGESTERONE-11-ALPHA-MONOOXYGENASE-RXN; also called progesterone 11alpha-hydroxylase; progesterone,hydrogen-donor:oxygen oxidoreductase (11alpha-hydroxylating); not balanced as written (CPDFORMERROR)
4-Methoxybenzoate,hydrogen-donor:oxygen oxidoreductase (O-demethylating) (rxn05960): O2 + 4-Anisic acid + AH2 <=> H2O + Formaldehyde + 4-Hydroxybenzoate + A. EC 1.14.99.15; KEGG R01306; also called (O-demethylating); 4-Methoxybenzoate,hydrogen-donor:oxygen oxidoreductase; not balanced as written (MI:H:2/N:1/R:1)
p-anisic O-demethylase (rxn17130): O2 + 4-Anisic acid + Donor-H2 <=> H2O + Formaldehyde + 4-Hydroxybenzoate + Acceptor. EC 1.14.99.15; MetaCyc 1.14.99.15-RXN; also called 4-methoxybenzoate 4-monooxygenase (O-demethylating); 4-methoxybenzoate O-demethylase; 4-methoxybenzoate monooxygenase (O-demethylating); 4-methoxybenzoate,hydrogen-donor:oxygen oxidoreductase (O-demethylating); not balanced as written (CPDFORMERROR)
O-1-Alkyl-2-acyl-sn-glycero-3-phosphoethanolamine,hydrogen-donor:oxygen oxidoreductase (rxn06730): O2 + AH2 + 1-Alkyl-2-acylglycerophosphoethanolamine <=> 2 H2O + A + Plasmenylethanolamine. EC 1.14.99.19; KEGG R04571; also called O-1-Alkyl-2-acyl-sn-glycero-3-phosphoethanolamine,hydrogen-; donor:oxygen oxidoreductase; not balanced as written (MI:C:2/H:6/N:1/R:1)
alkylacylglycerophosphoethanolamine desaturase (rxn20594): O2 + Alkyl-acyl-gly-P-EtOH-amines + Donor-H2 <=> 2 H2O + Acceptor + Alkyl-enyl-acyl-gly-P-EtOH-amines. EC 1.14.99.19; MetaCyc PLASMANYLETHANOLAMINE-DESATURASE-RXN; also called 1-O-alkyl 2-acyl-sn-glycero-3-phosphorylethanolamine desaturase; 1-O-alkyl-2-acyl-sn-glycero-3-phosphorylethanolamine desaturase; O-1-alkyl-2-acyl-sn-glycero-3-phosphoethanolamine,hydrogen-donor:oxygen oxidoreductase; alkylacylglycero-phosphorylethanolamine dehydrogenase; not balanced as written (CPDFORMERROR)
Phylloquinone, hydrogen-donor:oxygen oxidoreductase (2,3-epoxidizing) (rxn06395): O2 + Vitamin K1 + AH2 <=> H2O + Vitamin K1 oxide + A. EC 1.14.99.20; KEGG R03510; also called (2,3-epoxidizing); Phylloquinone, hydrogen-donor:oxygen oxidoreductase; not balanced as written (MI:H:2/N:1/R:1)
vitamin K 2,3-epoxidase (rxn17131): O2 + Vitamin K1 + Donor-H2 <=> H2O + Vitamin K1 oxide + Acceptor. EC 1.14.99.20; MetaCyc 1.14.99.20-RXN; also called phylloquinone epoxidase; phylloquinone monooxygenase (2,3-epoxidizing); phylloquinone,hydrogen-donor:oxygen oxidoreductase (2,3-epoxidizing); vitamin K epoxidase; not balanced as written (CPDFORMERROR)
Latia-luciferin, hydrogen-donor:oxygen oxidoreductase (demethylating) (rxn06521): 2 O2 + Latia luciferin + AH2 <=> H2O + CO2 + Formate + Oxidized Latia luciferin + A + hn. EC 1.14.99.21; KEGG R03907; also called (demethylating); Latia-luciferin, hydrogen-donor:oxygen oxidoreductase; not balanced as written (MI:H:1/N:1/R:1|CI:-1)
Latia-luciferin,hydrogen-donor:oxygen oxidoreductase (demethylating) (rxn17132): 2 O2 + Latia luciferin + Donor-H2 <=> H2O + CO2 + Formate + H+ + Oxidized Latia luciferin + hn + Acceptor. EC 1.14.99.21; MetaCyc 1.14.99.21-RXN; also called Latia luciferin monooxygenase (demethylating); Latia-luciferin monooxygenase (demethylating); luciferase (Latia luciferin); not balanced as written (CPDFORMERROR)
unnamed reaction (rxn44359): 2 O2 + Latia luciferin + Donor-H2 <=> H2O + CO2 + Formate + H+ + hn + Acceptor. EC 1.14.99.21; MetaCyc 1.14.99.21-RXN; not balanced as written (CPDFORMERROR)
Ecdysone, hydrogen-donor:oxygen oxidoreductase (20-hydroxylating) (rxn06161): O2 + Ecdysone + AH2 <=> H2O + 20-Hydroxyecdysone + A. EC 1.14.99.22; KEGG R02374; not balanced as written (MI:H:2/N:1/R:1)
Ecdysone,hydrogen-donor:oxygen oxidoreductase (20-hydroxylating) (rxn19647): O2 + Ecdysone + Donor-H2 <=> H2O + 20-Hydroxyecdysone + Acceptor. EC 1.14.99.22; MetaCyc ECDYSONE-20-MONOOXYGENASE-RXN; also called alpha-ecdysone C-20 hydroxylase; ecdysone 20-hydroxylase; ecdysone 20-monooxygenase; not balanced as written (CPDFORMERROR)
unnamed reaction (rxn41102): O2 + 2 H+ + Ecdysone + 2 Reduced-adrenal-ferredoxins <=> H2O + 20-Hydroxyecdysone + 2 Oxidized-adrenal-ferredoxins. EC 1.14.99.22; MetaCyc RXN-18799
3-Hydroxybenzoate, hydrogen-donor:oxygen oxidoreduxtase (2-hydroxylating) (rxn06014): O2 + 3-Hydroxybenzoate + AH2 <=> H2O + 2,3-Dihydroxybenzoate + A. EC 1.14.99.23; KEGG R01508; also called (2-hydroxylating); 3-Hydroxybenzoate, hydrogen-donor:oxygen oxidoreduxtase; not balanced as written (MI:H:2/N:1/R:1)
3-hydroxybenzoate 2-hydroxylase (rxn17755): O2 + 3-Hydroxybenzoate + Donor-H2 <=> H2O + 2,3-Dihydroxybenzoate + Acceptor. EC 1.14.99.23; MetaCyc 3-HYDROXYBENZOATE-2-MONOOXYGENASE-RXN; also called 3-HBA-2-hydroxylase; 3-hydroxybenzoate 2-monooxygenase; 3-hydroxybenzoate,hydrogen-donor:oxygen oxidoreductase (2-hydroxylating); not balanced as written (CPDFORMERROR)
Pregna-4,9(11)-diene-3,20-dione, hydrogen-donor:oxygen oxidoreductase (9-epoxidizing) (rxn06676): O2 + Pregna-4,9(11)-diene-3,20-dione + AH2 <=> H2O + 9,11alpha-Epoxypregn-4-ene-3,20-dione + A. EC 1.14.99.24; KEGG R04392; also called Pregna-4,9(11)-diene-3,20-dione, hydrogen-donor:oxygen; oxidoreductase (9-epoxidizing); not balanced as written (MI:H:2/N:1/R:1)
steroid,hydrogen-donor:oxygen oxidoreductase (9-epoxidizing) (rxn27217): O2 + Pregna-4,9(11)-diene-3,20-dione + Donor-H2 <=> H2O + 9,11alpha-Epoxypregn-4-ene-3,20-dione + Acceptor. EC 1.14.99.24; MetaCyc STEROID-9-ALPHA-MONOOXYGENASE-RXN; also called steroid 9alpha-hydroxylase; steroid 9alpha-monooxygenase; not balanced as written (CPDFORMERROR)
2-Hydroxypyridine, hydrogen-donor:oxygen oxidoreductase (5-hydroxylating) (rxn06342): O2 + 2-Pyridone + AH2 <=> H2O + 2,5-Dihydroxypyridine + A. EC 1.14.99.26; KEGG R03206; also called 2-Hydroxypyridine, hydrogen-donor:oxygen oxidoreductase; not balanced as written (MI:H:2/N:1/R:1)
2-hydroxypyridine 5-monooxygenase (rxn17389): O2 + 2-Pyridone + Donor-H2 <=> H2O + 2,5-Dihydroxypyridine + Acceptor. EC 1.14.99.26; MetaCyc 2-HYDROXYPYRIDINE-5-MONOOXYGENASE-RXN; also called 2-hydroxypyridine oxygenase; 2-hydroxypyridine,hydrogen-donor:oxygen oxidoreductase (5-hydroxylating); not balanced as written (CPDFORMERROR)
5-Hydroxy-1,4-naphthoquinone, hydrogen-donor:oxygen oxidoreductase (3-hydroxylating) (rxn06654): O2 + Juglone + AH2 <=> H2O + 3,5-Dihydroxy-1,4-naphthoquinone + A. EC 1.14.99.27; KEGG R04327; also called (3-hydroxylating); 5-Hydroxy-1,4-naphthoquinone, hydrogen-donor:oxygen oxidoreductase; not balanced as written (MI:H:1/N:1/R:1|CI:-1)
naphthoquinone hydroxylase (rxn19958): O2 + Juglone + Donor-H2 <=> H2O + H+ + 3,5-Dihydroxy-1,4-naphthoquinone + Acceptor. EC 1.14.99.27; MetaCyc JUGLONE-3-MONOOXYGENASE-RXN; also called 5-hydroxy-1,4-naphthoquinone,hydrogen-donor:oxygen oxidoreductase (3-hydroxylating); juglone 3-monooxygenase; juglone hydroxylase; naphthoquinone-hydroxylase; not balanced as written (CPDFORMERROR)
protein N6-(4-Aminobutyl)-L-lysine, hydrogen-donor:oxygen oxidoreductase (2-hydroxylating) (rxn06693): O2 + AH2 + [eIF5A-precursor]-deoxyhypusine <=> H2O + A + [eIF5A-precursor]-hypusine. EC 1.14.99.29; KEGG R04437; also called oxidoreductase (2-hydroxylating); protein N6-(4-Aminobutyl)-L-lysine, hydrogen-donor:oxygen; not balanced as written (MI:H:2/N:1/R:1)
deoxyhypusine hydroxylase (rxn19456): O2 + CPD-9973 + Donor-H2 <=> H2O + Acceptor + EIF5A-HYPUSINE. EC 1.14.99.29; MetaCyc DEOXYHYPUSINE-MONOOXYGENASE-RXN; also called deoxyhypusine dioxygenase; deoxyhypusine monooxygenase; deoxyhypusine,hydrogen-donor:oxygen oxidoreductase (2-hydroxylating); not balanced as written (CPDFORMERROR)
zeta-carotene desaturase (ZDS1) / carotene 7,8-desaturase (rxn06794): beta-Zeacarotene + A <=> gamma-Carotene + AH2 + H2. EC 1.14.99.30; not balanced as written (MI:N:-1/R:-1)
rxn07342 (rxn07342): 2 H2 + 7,9,7',9'-Tetra-cis-lycopene => 9,9'-Di-cis-zeta-carotene. EC 1.14.99.30
zeta-carotene desaturase (rxn27472): O2 + Neurosporene + Donor-H2 <=> 2 H2O + Lycopene + Acceptor. EC 1.14.99.30; also called Carotene 7,8-desaturase; carotene 7,8-desaturase; not balanced as written (CPDFORMERROR)
zeta-carotene desaturase (rxn27473): O2 + Neurosporene + Donor-H2 <=> 2 H2O + Lycopene + Acceptor. EC 1.14.99.30; also called Carotene 7,8-desaturase; carotene 7,8-desaturase; not balanced as written (CPDFORMERROR); obsolete duplicate of rxn27472
RXN-8022.d (rxn28383): O2 + zeta-Carotene + Donor-H2 <=> 2 H2O + Neurosporene + Acceptor. EC 1.14.99.30; not balanced as written (CPDFORMERROR)
RXN1F-146.c (rxn28801): zeta-Carotene <=> 4 H+ + Lycopene. EC 1.14.99.30; not balanced as written (CI:4)
RXN1F-146.d (rxn28802): zeta-Carotene <=> 4 H+ + Lycopene. EC 1.14.99.30; not balanced as written (CI:4); obsolete duplicate of rxn28801
zeta-carotene desaturase (ZDS1) / carotene 7,8-desaturase (rxn31262): zeta-Carotene <=> Neurosporene + H2. EC 1.14.99.30; not balanced as written (CPDFORMERROR)
n-tetradecanoyl-CoA, NADPH2:O2 oxidoreductase [11-(E) desaturating] (rxn03631): NADH + O2 + H+ + Myristoyl-CoA => 2 H2O + NAD + (11E)-Tetradecenoyl-CoA. EC 1.14.99.31; KEGG R05321; MetaCyc 1.14.99.31-RXN; also called myristoyl-CoA 11-(E) desaturase; n-tetradecanoyl-CoA,NAD(P)H:O2 oxidoreductase [11-(E) desaturating]
n-tetradecanoyl-CoA,NADPH:O2 oxidoreductase [11-(E) desaturating] (rxn04994): NADPH + O2 + H+ + Myristoyl-CoA => 2 H2O + NADP + (11E)-Tetradecenoyl-CoA. EC 1.14.99.31; KEGG R07216; MetaCyc 1.14.99.31-RXN; also called myristoyl-CoA 11-(E) desaturase; n-tetradecanoyl-CoA,NAD(P)H:O2 oxidoreductase [11-(E) desaturating]
myristoyl-CoA 11-(E) desaturase (rxn17133): O2 + H+ + Myristoyl-CoA + NADH-P-OR-NOP <=> 2 H2O + (11E)-Tetradecenoyl-CoA + NAD-P-OR-NOP. EC 1.14.99.31; MetaCyc 1.14.99.31-RXN; also called n-tetradecanoyl-CoA,NAD(P)H:O2 oxidoreductase [11-(E) desaturating]
n-tetradecanoyl-CoA, NADH:O2 oxidoreductase [11-(Z) desaturating] (rxn03632): NADH + O2 + H+ + Myristoyl-CoA => 2 H2O + NAD + (11Z)-Tetradecenoyl-CoA. EC 1.14.99.32; KEGG R05322; MetaCyc 1.14.99.32-RXN; also called myristoyl-CoA 11-(Z) desaturase; n-tetradecanoyl-CoA,NAD(P)H:O2 oxidoreductase [11-(Z) desaturating]; n-tetradecanoyl-CoA,NADPH:O2 oxidoreductase [11-(Z) desaturating]
n-tetradecanoyl-CoA,NADPH:O2 oxidoreductase [11-(Z) desaturating] (rxn04995): NADPH + O2 + H+ + Myristoyl-CoA => 2 H2O + NADP + (11Z)-Tetradecenoyl-CoA. EC 1.14.99.32; KEGG R07217; MetaCyc 1.14.99.32-RXN; also called myristoyl-CoA 11-(Z) desaturase; n-tetradecanoyl-CoA,NAD(P)H:O2 oxidoreductase [11-(Z) desaturating]
n-tetradecanoyl-CoA,NADPH:O2 oxidoreductase [11-(Z) desaturating] (rxn17134): O2 + H+ + Myristoyl-CoA + NADH-P-OR-NOP <=> 2 H2O + (11Z)-Tetradecenoyl-CoA + NAD-P-OR-NOP. EC 1.14.99.32; MetaCyc 1.14.99.32-RXN; also called myristoyl-CoA 11-(Z) desaturase; n-tetradecanoyl-CoA,NAD(P)H:O2 oxidoreductase [11-(Z) desaturating]
linoleate, hydrogen-donor:oxygen oxidoreductase (D12-unsaturating) (rxn06955): O2 + Linoleate + AH2 <=> H2O + Crepenynate + A. EC 1.14.99.33; KEGG R05740; not balanced as written (MI:N:1/O:-1/R:1)
crepenynate synthase (rxn17135): O2 + H+ + Linoleate + NADH-P-OR-NOP <=> 2 H2O + Crepenynate + NAD-P-OR-NOP. EC 1.14.99.33; MetaCyc 1.14.99.33-RXN; also called delta12-fatty acid dehydrogenase; linoleate delta12-fatty acid acetylenase (desaturase); linoleate, hydrogen-donor:oxygen oxidoreductase (delta12-unsaturating)
crepenynate synthase (rxn17138): O2 + H+ + Linoleate + NADH-P-OR-NOP <=> 2 H2O + Crepenynate + NAD-P-OR-NOP. EC 1.14.99.33; MetaCyc 1.14.99.33-RXN; also called delta12-fatty acid dehydrogenase; linoleate delta12-fatty acid acetylenase (desaturase); linoleate, hydrogen-donor:oxygen oxidoreductase (delta12-unsaturating); obsolete duplicate of rxn17135
crepenynate synthase (rxn35631): NADPH + O2 + H+ + Linoleate => 2 H2O + NADP + Crepenynate. EC 1.14.99.33; MetaCyc 1.14.99.33-RXN; also called delta12-fatty acid dehydrogenase; linoleate delta12-fatty acid acetylenase (desaturase); linoleate, hydrogen-donor:oxygen oxidoreductase (delta12-unsaturating)
crepenynate synthase (rxn35632): NADH + O2 + H+ + Linoleate => 2 H2O + NAD + Crepenynate. EC 1.14.99.33; MetaCyc 1.14.99.33-RXN; also called delta12-fatty acid dehydrogenase; linoleate delta12-fatty acid acetylenase (desaturase); linoleate, hydrogen-donor:oxygen oxidoreductase (delta12-unsaturating)
crepenynate synthase (rxn35633): NADPH + O2 + H+ + Linoleate => 2 H2O + NADP + Crepenynate. EC 1.14.99.33; MetaCyc 1.14.99.33-RXN; also called delta12-fatty acid dehydrogenase; linoleate delta12-fatty acid acetylenase (desaturase); linoleate, hydrogen-donor:oxygen oxidoreductase (delta12-unsaturating); obsolete duplicate of rxn35631
crepenynate synthase (rxn35634): NADH + O2 + H+ + Linoleate => 2 H2O + NAD + Crepenynate. EC 1.14.99.33; MetaCyc 1.14.99.33-RXN; also called delta12-fatty acid dehydrogenase; linoleate delta12-fatty acid acetylenase (desaturase); linoleate, hydrogen-donor:oxygen oxidoreductase (delta12-unsaturating); obsolete duplicate of rxn35632
7-O-methylluteone:O2 oxidoreductase (rxn06956): NADPH + O2 + H+ + 7-O-Methylluteone <=> H2O + NADP + Dihydrofurano derivative. EC 1.14.99.34; KEGG R05741; not balanced as written (CPDFORMERROR)
monoprenyl isoflavone monooxygenase (rxn17141): NADPH + O2 + 3 H+ + 7-O-Methylluteone => H2O + NADP + Dihydrofurano-Derivatives. EC 1.14.99.34; MetaCyc 1.14.99.34-RXN; also called 7-O-methylluteone,NADPH:O2 oxidoreductase; 7-O-methylluteone:O2 oxidoreductase; monoprenyl isoflavone epoxidase; not balanced as written (CI:-2)
unnamed reaction (rxn43641): NADPH + O2 + H+ + 7-O-Methylluteone => H2O + NADP + 7-O-methylluteone epoxide. EC 1.14.99.34; MetaCyc 1.14.99.34-RXN
thiophene-2-carbonyl-CoA, hydrogen-donor:oxygen oxidoreductase (rxn06957): O2 + Thiophene-2-carbonyl-CoA + AH2 <=> H2O + 5-Hydroxythiophene-2-carbonyl-CoA + A. EC 1.14.99.35; KEGG R05742; not balanced as written (MI:H:1/N:1/R:1|CI:-1)
thiophene-2-carboxyl-CoA hydroxylase (rxn17142): O2 + Thiophene-2-carbonyl-CoA + Donor-H2 <=> H2O + H+ + 5-Hydroxythiophene-2-carbonyl-CoA + Acceptor. EC 1.14.99.35; MetaCyc 1.14.99.35-RXN; also called thiophene-2-carbonyl-CoA monooxygenase; thiophene-2-carbonyl-CoA, hydrogen-donor:oxygen oxidoreductase; thiophene-2-carboxyl-CoA dehydrogenase; thiophene-2-carboxyl-CoA monooxygenase; not balanced as written (CPDFORMERROR)
unnamed reaction (rxn46112): O2 + 2 H+ + 1-18:3-2-18:2-monogalactosyldiacylglycerol + 2 Reduced-ferredoxins <=> 2 H2O + 1,2-(9Z,12Z,15Z-octadecatrienoyl)-3-O-beta-D-galactosyl-sn-glycerol + 2 Oxidized-ferredoxins. EC 1.14.99.35; MetaCyc RXN-8369
Taxa-4,11-diene,hydrogen-donor:oxygen oxidoreductase (5alpha-hydroxylating) (rxn07097): O2 + Taxa-4,11-diene + AH2 <=> H2O + Taxa-4(20),11(12)-dien-5alpha-ol + A. EC 1.14.99.37; KEGG R06306; also called (5alpha-hydroxylating); Taxa-4,11-diene,hydrogen-donor:oxygen oxidoreductase; not balanced as written (MI:H:2/N:1/R:1)
taxadiene 5alpha-hydroxylase (rxn17143): O2 + Taxa-4,11-diene + Donor-H2 <=> H2O + Taxa-4(20),11(12)-dien-5alpha-ol + Acceptor. EC 1.14.99.37; MetaCyc 1.14.99.37-RXN; also called taxa-4,11-diene,hydrogen-donor:oxygen oxidoreductase (5alpha-hydroxylating); not balanced as written (CPDFORMERROR)
unnamed reaction (rxn45526): O2 + Taxa-4,11-diene + Reduced flavin <=> H2O + H+ + Taxa-4(20),11(12)-dien-5alpha-ol + Flavin. EC 1.14.99.37; MetaCyc 1.14.99.37-RXN
cholesterol,hydrogen-donor:oxygen oxidoreductase (25-hydroxylating) (rxn07205): O2 + Cholesterol + AH2 <=> H2O + 25-Hydroxycholesterol + A. EC 1.14.99.38; KEGG R07218; not balanced as written (MI:H:2/N:1/R:1)
cholesterol 25-hydroxylase (rxn17144): O2 + Cholesterol + Donor-H2 <=> H2O + 25-Hydroxycholesterol + Acceptor. EC 1.14.99.38; MetaCyc 1.14.99.38-RXN; also called cholesterol 25-monooxygenase; cholesterol,hydrogen-donor:oxygen oxidoreductase (25-hydroxylating); not balanced as written (CPDFORMERROR)
ammonia,ubiquinol:oxygen oxidoreductase (rxn14010): O2 + NH3 + QH2 <=> H2O + H+ + Hydroxylamine + Q. EC 1.14.99.39; KEGG R00148; also called ammonia monooxygenase
ammonia monooxygenase (rxn16361): O2 + NH3 + AH2 <=> H2O + Hydroxylamine + A. EC 1.14.99.39; KEGG R09519; not balanced as written (MI:H:1/N:1/R:1|CI:-1)
AMO (rxn19165): O2 + NH3 + Donor-H2 <=> H2O + Hydroxylamine + Acceptor. EC 1.14.99.39; MetaCyc AMONITRO-RXN; also called ammonia monooxygenase; not balanced as written (CPDFORMERROR)
AMO (rxn19166): O2 + NH3 + Donor-H2 <=> H2O + Hydroxylamine + Acceptor. EC 1.14.99.39; MetaCyc AMONITRO-RXN; also called ammonia monooxygenase; not balanced as written (CPDFORMERROR); obsolete duplicate of rxn19165
BluB (rxn25134): NADH + O2 + H+ + FMNH2 <=> NAD + D-Erythrose4-phosphate + Dimethylbenzimidazole + UNKNOWN. EC 1.14.99.40; MetaCyc RXN-8771; also called 5,6-dimethylbenzimidazole synthase; FMNH2 oxidoreductase (5,6-dimethylbenzimidazole forming); not balanced as written (CPDFORMERROR)
beta-amyrin,AH2:oxygen oxidoreductase (24-hydroxylating) (rxn16446): O2 + beta-Amyrin + AH2 <=> H2O + A + 24-Hydroxy-beta-amyrin. EC 1.14.99.43; KEGG R09604; not balanced as written (MI:H:2/N:1/R:1)
sophoradiol,AH2:oxygen oxidoreductase (24-hydroxylating) (rxn16447): O2 + AH2 + Sophoradiol <=> H2O + Soyasapogenol B + A. EC 1.14.99.43; KEGG R09605; not balanced as written (MI:H:2/N:1/R:1)
beta-amyrin 24-hydroxylase (rxn24599): O2 + beta-Amyrin + Donor-H2 <=> H2O + 24-Hydroxy-beta-amyrin + Acceptor. EC 1.14.99.43; MetaCyc RXN-8082; also called CYP93E1; beta-amyrin,AH2:oxygen oxidoreductase (24-hydroxylating); sophoradiol 24-hydroxylase; not balanced as written (CPDFORMERROR)
beta-amyrin 24-hydroxylase (rxn24601): O2 + Sophoradiol + Donor-H2 <=> H2O + Soyasapogenol B + Acceptor. EC 1.14.99.43; MetaCyc RXN-8084; also called CYP93E1; beta-amyrin,AH2:oxygen oxidoreductase (24-hydroxylating); sophoradiol 24-hydroxylase; not balanced as written (CPDFORMERROR)
4,4'-diaponeurosporene,AH2:oxygen 4-oxidoreductase (rxn07469): 4,4'-Diaponeurosporene => 4,4'-Diaponeurosporenic acid. EC 1.14.99.44; KEGG R07654; also called 4,4'-diaponeurosporene oxidase; not balanced as written (MI:H:-3/O:2|CI:-1)
4,4'-diapolycopene,AH2:oxygen oxidoreductase (4,4'-hydroxylating) (rxn16514): 4 O2 + 4 AH2 + 4,4'-Diapolycopene <=> 6 H2O + 4 A + 4,4'-Diapolycopenedial. EC 1.14.99.44; KEGG R09671; not balanced as written (MI:H:8/N:4/R:4)
4,4'-diaponeurosporene,AH2:oxygen 4-oxidoreductase (rxn16575): 2 O2 + 2 AH2 + 4,4'-Diaponeurosporene <=> 3 H2O + 2 A + 4,4'-Diaponeurosporen-4-al. EC 1.14.99.44; KEGG R09727; not balanced as written (MI:H:4/N:2/R:2)
4,4'-diaponeurosporen-4-al,AH2:oxygen 4-oxidoreductase (rxn16576): O2 + AH2 + 4,4'-Diaponeurosporen-4-al <=> H2O + A + 4,4'-Diaponeurosporenic acid. EC 1.14.99.44; KEGG R09728; not balanced as written (MI:H:1/N:1/R:1|CI:-1)
crtP (ambiguous) (rxn22631): 4 O2 + 4,4'-Diapolycopene + 4 Donor-H2 <=> 6 H2O + 4,4'-Diapolycopenedial + 4 Acceptor. EC 1.14.99.44; MetaCyc RXN-12223; also called 4,4'-diapolycopene,AH2:oxygen oxidoreductase (4,4'-hydroxylating); diapolycopene oxygenase; not balanced as written (CPDFORMERROR)
unnamed reaction (rxn44110): 2 O2 + 4,4'-Diapolycopene + 2 Donor-H2 <=> 3 H2O + 2 Acceptor + 4,4'-diapolycopene-4-al. EC 1.14.99.44; MetaCyc RXN-18985; not balanced as written (CPDFORMERROR)
Zeinoxanthin,hydrogen-donor:oxygen oxidoreductase (3'-hydroxylating) (rxn07362): Zeinoxanthin => Lutein. EC 1.14.99.45; KEGG R07531; also called LUT1 (LUTEIN DEFICIENT 1); oxygen binding [SP:tr:Q6TBX7_ARATH]; not balanced as written (MI:O:1)
alpha-carotene,hydrogen-donor:oxygen oxidoreductase (3'-hydroxylating) (rxn15705): O2 + alpha-Carotene + AH2 <=> H2O + A + alpha-Cryptoxanthin. EC 1.14.99.45; KEGG R07850; not balanced as written (MI:H:2/N:1/R:1)
LUT1 (rxn22633): O2 + alpha-Carotene + Donor-H2 <=> H2O + alpha-Cryptoxanthin + Acceptor. EC 1.14.99.45; MetaCyc RXN-12226; also called CYP97C1; alpha-carotene:oxygen oxidoreductase (3-hydroxylating); carotene epsilon-monooxygenase; not balanced as written (CPDFORMERROR)
zeinoxanthin epsilon-monooxygenase (rxn24124): NADPH + O2 + H+ + Zeinoxanthin => H2O + NADP + Lutein. EC 1.14.99.45; MetaCyc RXN-5962
LUT1 (LUTEIN DEFICIENT 1); oxygen binding  [SP:tr:Q6TBX7_ARATH] (rxn31338): Zeinoxanthin => Lutein. EC 1.14.99.45; KEGG R07531; also called LUT1 (LUTEIN DEFICIENT 1); oxygen binding [SP:tr:Q6TBX7_ARATH]; Zeinoxanthin,hydrogen-donor:oxygen oxidoreductase (3'-hydroxylating); not balanced as written (MI:O:1); obsolete duplicate of rxn07362
RXN-5962.d (rxn32647): NADPH + O2 + H+ + Zeinoxanthin => H2O + NADP + Lutein. EC 1.14.99.45; MetaCyc RXN-5962; also called zeinoxanthin epsilon-monooxygenase; obsolete duplicate of rxn24124
uracil,FMNH2:oxygen oxidoreductase (uracil hydroxylating, ring-opening) (rxn16776): O2 + Uracil + FMNH2 => FMN + (Z)-3-Ureidoacrylate peracid. EC 1.14.99.46; KEGG R09936; MetaCyc RXN0-6444; also called pyrimidine oxygenase
thymine,FMNH2:oxygen oxidoreductase (thymine hydroxylating, ring-opening) (rxn16777): O2 + Thymine + FMNH2 => FMN + (Z)-2-Methylureidoacrylate peracid. EC 1.14.99.46; KEGG R09937; MetaCyc RXN-12886; also called pyrimidine oxygenase
(+)-larreatricin:oxygen 3'-hydroxylase (rxn40070): O2 + AH2 + (+)-Larreatricin <=> H2O + A + (+)-3'-Hydroxylarreatricin. EC 1.14.99.47; KEGG R10193; not balanced as written (MI:H:2/N:1/R:1)
unnamed reaction (rxn45261): O2 + Donor-H2 + (+)-Larreatricin <=> H2O + Acceptor + (+)-3'-hydroxylarreatricin. EC 1.14.99.47; MetaCyc RXN-13434; not balanced as written (CPDFORMERROR)
protoheme,hydrogen-donor:oxygen oxidoreductase (delta-methene-oxidizing, hydroxylating) (rxn40261): 4 O2 + Heme + 4 AH2 <=> 4 H2O + CO + Fe+2 + 4 A + 5-Oxo-delta-bilirubin. EC 1.14.99.48; KEGG R10468; not balanced as written (MI:H:11/N:4/R:4|CI:3)
unnamed reaction (rxn43821): 4 O2 + Heme + 2 H+ + 5 Donor-H2 <=> 4 H2O + Formaldehyde + Fe+2 + 5 Acceptor + 10-oxo-delta-bilirubin. EC 1.14.99.48; MetaCyc RXN-14696; not balanced as written (CPDFORMERROR)
unnamed reaction (rxn47962): O2 + gamma-Glutamylcysteine + Hercynine => H2O + S-(hercyn-2-yl)-gamma-L-glutamyl-L-cysteine S-oxide. EC 1.14.99.50; MetaCyc RXN-14430; Rhea 42672, 42673, 42674, 42675
unnamed reaction (rxn48112): O2 + L-Cysteine + Hercynine => H2O + S-(hercyn-2-yl)-L-cysteine S-oxide. EC 1.14.99.51; MetaCyc RXN-15801; Rhea 42704, 42705, 42706, 42707
unnamed reaction (rxn41611): O2 + L-Cysteine + L-Histidine => H2O + L-alanin-3-yl L-histidin-5-yl S-oxide. EC 1.14.99.52; MetaCyc RXN-15802; Rhea 42676, 42677, 42678, 42679
unnamed reaction (rxn46805): O2 + CHITIN + Donor-H2 <=> H2O + Acceptor + Chitodextrins + Chitin-NAc-D-glucono-1-5-lactone. EC 1.14.99.53; MetaCyc RXN-18080; not balanced as written (CPDFORMERROR)
unnamed reaction (rxn47915): O2 + CELLULOSE + Cytochromes-B-Reduced <=> H2O + Cellodextrins + FERRICYTOCHROME-B5 + Cellulose-D-glucono-1-5-lactone. EC 1.14.99.54; MetaCyc RXN-18076; not balanced as written (MI:C:24/H:41/O:19/R:1|CI:1)
unnamed reaction (rxn42316): O2 + Donor-H2 <=> H2O + Acceptor + Cellulose-D-glucono-1-5-lactone. EC 1.14.99.55; MetaCyc RXN-18085; not balanced as written (CPDFORMERROR)
unnamed reaction (rxn43461): O2 + CELLULOSE + Cytochromes-B-Reduced <=> H2O + Cellodextrins + FERRICYTOCHROME-B5 + 4-Dehydro-Cellulose. EC 1.14.99.56; MetaCyc RXN-18078; not balanced as written (MI:C:24/H:41/O:19/R:1|CI:1)
unnamed reaction (rxn42035): 3 O2 + Heme + 2 H+ + 3 Donor-H2 <=> 3 H2O + Fe+2 + 3 Acceptor + 8,12-bis(2-carboxyethyl)-19-formyl-2,7,13,17-tetramethyl-3,18-divinylbiladiene-ab-1,15(21H)-dione. EC 1.14.99.57; MetaCyc RXN-18347; not balanced as written (CPDFORMERROR)
unnamed reaction (rxn43374): 3 O2 + Heme + 2 H+ + 3 Donor-H2 <=> 3 H2O + CO + Fe+2 + 3 Acceptor + 3,7-bis(2-carboxyethyl)-2,8,12,17-tetramethyl-13,18-divinylbilin-1,19(21H,24H)-dione. EC 1.14.99.58; MetaCyc RXN-18338; not balanced as written (CPDFORMERROR)
unnamed reaction (rxn45712): O2 + Tryptamine + Reduced flavin <=> H2O + H+ + Flavin + 4-hydroxytryptamine. EC 1.14.99.59; MetaCyc RXN-19089
CotB3 (rxn46013): O2 + Donor-H2 + cyclooctat-9-en-7-ol <=> H2O + Acceptor + cyclooctat-9-en-5,7-diol. EC 1.14.99.61; MetaCyc RXN-15431; not balanced as written (CPDFORMERROR)
CotB4 (rxn47139): O2 + Donor-H2 + cyclooctat-9-en-5,7-diol <=> H2O + Acceptor + cyclooctatin. EC 1.14.99.62; MetaCyc RXN-15430; not balanced as written (CPDFORMERROR)
AdKeto1 (rxn42234): 2 O2 + beta-Carotene + 2 Donor-H2 <=> 3 H2O + Echinenone + 2 Acceptor. EC 1.14.99.63; MetaCyc RXN-8184; not balanced as written (CPDFORMERROR)
unnamed reaction (rxn40714): 2 O2 + Adonixanthin + 2 Donor-H2 <=> 3 H2O + 2 Acceptor + 3,3'-dihydroxy-4,4'-diketo-beta,beta-carotene. EC 1.14.99.64; MetaCyc RXN-8190; not balanced as written (CPDFORMERROR)